NGEF (Homo sapiens): relations recorded in NCI Pathway Interaction Database
Pathway Commons derived these pairs by rule from the database's reactions. Any PMIDs belong to those reactions, and may not test the pair.

NGEF changes the state of CDC42 [PMID 1429634, 1439791, 1956381, 7479768, 7721814, 7753201 and 119 more]; RAC1 [PMID 7479768, 7721814, 7753201, 7980444, 8276860, 8297393 and 161 more].